iECO111_1330: Methionine Metabolism
Organism: Escherichia coli O111:H- str. 11128
14 reactions and 13 genes.

1. S-adenosylhomocysteine nucleosidase (AHCYSNS), EC 3.2.2.9
   S-Adenosyl-L-homocysteine + H2O => Adenine + S-Ribosyl-L-homocysteine  (cytosol)
   Genes: pfs [ECO111_0161]

2. S-ribosylhomocysteine cleavage enzyme (RHCCE), EC 4.4.1.21
   S-Ribosyl-L-homocysteine => 4,5-dihydroxy-2,3-pentanedione + L-Homocysteine  (cytosol)
   Genes: luxS [ECO111_3410]

3. 4,5-dihydroxy-2,3-pentanedione cyclization (spontaneous) (DHPTDCs2)
   4,5-dihydroxy-2,3-pentanedione => (2R,4S)-2-methyl-2,4-dihydroxydihydrofuran-3-one  (cytosol)
   Genes: none (spontaneous)

4. (2R,4S)-2-methyl-2,3,3,4-tetrahydroxytetrahydrofuran synthesis (spontaneous) (MTHTHFSs)
   H2O + (2R,4S)-2-methyl-2,4-dihydroxydihydrofuran-3-one => (2R,4S)-2-methyl-2,3,3,4-tetrahydroxytetrahydrofuran  (cytosol)
   Genes: none (spontaneous)

5. 4,5-dihydroxy-2,3-pentanedione cyclization (spontaneous) (DHPTDCs)
   4,5-dihydroxy-2,3-pentanedione => H2O + 4-hydroxy-5-methyl-3(2H)-furanone  (cytosol)
   Genes: none (spontaneous)

6. Methionine synthase (METS), EC 2.1.1.13
   5-Methyltetrahydrofolate + L-Homocysteine => H+ + L-Methionine + 5,6,7,8-Tetrahydrofolate  (cytosol)
   Genes: metH [ECO111_4831] or metE [ECO111_4657]

7. Methionine adenosyltransferase (METAT), EC 2.5.1.6
   ATP + H2O + L-Methionine => S-Adenosyl-L-methionine + Phosphate + Diphosphate  (cytosol)
   Genes: metK [ECO111_3690]

8. Methionine oxidation (spontaneous) (METOX1s)
   Hydrogen peroxide + L-Methionine => H2O + L-Methionine Sulfoxide  (cytosol)
   Genes: none (spontaneous)

9. L-methionine-S-oxide reductase (METSOXR1), EC 1.8.4.14, 1.8.4.13
   L-Methionine Sulfoxide + Reduced thioredoxin => H2O + L-Methionine + Oxidized thioredoxin  (cytosol)
   Genes: (msrA [ECO111_5105] and trxC [ECO111_3308]) or (msrA [ECO111_5105] and trxA [ECO111_4606])

10. Methionine oxidation 2 (spontaneous) (METOX2s)
   Hydrogen peroxide + L-Methionine => H2O + L-methionine-R-sulfoxide  (cytosol)
   Genes: none (spontaneous)

11. L-methionine-R-sulfoxide reductase (METSOXR2), EC 1.8.4.14
   L-methionine-R-sulfoxide + Reduced thioredoxin => H2O + L-Methionine + Oxidized thioredoxin  (cytosol)
   Genes: (yeaA [ECO111_2281] and trxC [ECO111_3308]) or (yeaA [ECO111_2281] and trxA [ECO111_4606])

12. Homoserine O-succinyltransferase (HSST), EC 2.3.1.46
   L-Homoserine + Succinyl-CoA => CoA + O-Succinyl-L-homoserine  (cytosol)
   Genes: metA [ECO111_4825]

13. O-succinylhomoserine lyase (L-cysteine) (SHSL1), EC 2.5.1.48
   L-Cysteine + O-Succinyl-L-homoserine => L-Cystathionine + H+ + Succinate  (cytosol)
   Genes: metB [ECO111_4765]

14. Cystathionine b-lyase (CYSTL), EC 4.4.1.8
   L-Cystathionine + H2O => L-Homocysteine + Ammonium + Pyruvate  (cytosol)
   Genes: malY [ECO111_2091] or metC [ECO111_3835]